# Mitochondrial phosphate carrier protein (MIR1, YJR077C, UniProt P23641); also called Mitochondrial import receptor, Phosphate transport protein, PTP, mPic 1, p32

Organism: Saccharomyces cerevisiae S288C
Location: Mitochondrion inner membrane; Multi-pass membrane protein
General function: Involved in binding
Specific function: Transport of phosphate groups from the cytosol to the mitochondrial matrix

## Metabolites
hydron

## Gene Ontology
Component: mitochondrial inner membrane; cell part; membrane; organelle membrane; organelle inner membrane
Function: binding
Process: transmembrane transport; establishment of localization; transport

## References
PMID 2170848, PMID 1840493, PMID 8840504, PMID 8641269, PMID 17322287, PMID 17761666